Weinstein_1995_NHE3 (CellML model, repository biosimulations/biosimulations-physiome)

Publication: PMID 7658195

Na/H antiporter ion transport kidney proximal tubule renal

Component concentrations
  values: Na_ext = 1 mM, Na_int = 0 mM, H_ext = 0.000251189 mM, H_int = 0.001 mM, NH4_ext = 0 mM, NH4_int = 0 mM
  d(Na_ext)/dtime = 100
Component fluxes
  plot = (-Na_ext) / (J_NHE3_Na / J_NHE3_Na_Max)